ADAMTS7 (Homo sapiens): relations recorded in Comparative Toxicogenomics Database
Gene-to-gene relations here were derived automatically, often by joining two papers through a shared chemical. They need not mean that one gene acts on the other.

ADAMTS7 has its expression controlled by TGFB1 [PMID 30165855].
ADAMTS7 is affected by 17beta-estradiol [PMID 30165855]; 3,3',4,4',5-pentachlorobiphenyl [PMID 35618242]; CGP 52608 [PMID 28238834]; N(alpha)-methyl-L-tryptophan [PMID 31054353]; Resveratrol [PMID 23557933]; acrylamide [PMID 32763439]; all-trans-retinoic acid [PMID 33167477]; benzo[a]pyrene [PMID 32234424]; cisplatin [PMID 20705681, 27392435]; doxorubicin [PMID 29803840, 30031762]; genistein [PMID 18847459]; methotrexate [PMID 17400583]; paclitaxel [PMID 20705681]; sodium arsenite [PMID 34032870, 37682722]; sunitinib [PMID 31533062].
ADAMTS7 is in a complex with RORA.